Relations of Homo sapiens SFR1 in Comparative Toxicogenomics Database, through Pathway Commons

SFR1 is affected by 17beta-estradiol [PMID 23019147]; 2-palmitoylglycerol [PMID 37199045]; 4,4'-sulfonyldiphenol [PMID 27685785, 31601247]; N(alpha)-methyl-L-tryptophan [PMID 31054353]; Resveratrol [PMID 19167446]; all-trans-retinoic acid [PMID 21934132]; benzo[a]pyrene [PMID 32234424]; benzo[a]pyrene diol epoxide I [PMID 20382639]; butanal [PMID 26079696]; cisplatin [PMID 27594783]; copper(II) sulfate [PMID 19549813]; coumestrol [PMID 19167446]; cyclosporin A [PMID 20106945, 25562108, 27989131]; hydrogen peroxide [PMID 18951874]; methylmercury chloride [PMID 28001369]; rotenone [PMID 29955902]; thimerosal [PMID 27188386]; urethane [PMID 28818685]; valproic acid [PMID 17292431, 23179753, 25979313, 27188386, 29154799]; vorinostat [PMID 27188386].